Reaction: 5-Phospho-alpha-D-ribose 1-diphosphate + 6-Benzylaminopurine <-> Diphosphate + 6-Benzylaminopurine riboside monophosphate (SABIO-RK)

Triticum aestivum: adenine phosphoribosyltransferase (EC 2.4.2.7), APT1 (Q43199). Source: Metabolism of cytokinin: phosphoribosylation of cytokinin bases by adenine phosphoribosyltransferase from wheat germ (PMID 7092211).
  6-Benzylaminopurine + 5-Phospho-alpha-D-ribose 1-diphosphate => 6-Benzylaminopurine riboside monophosphate + Diphosphate; tissue germ; cofactor Mg2+; rate law Michaelis-Menten; pH 7.5, 37 °C; Vmax 0.0005167 mol s^-1 g^-1, concentration(6-Benzylaminopurine) 1e-07 to 0.0001 M, concentration(5-Phospho-alpha-D-ribose 1-diphosphate) 0.0006 M, concentration(Mg2+) 0.005 M, Vmax/Km(6-Benzylaminopurine) 0.003333 l g^-1 s^-1, Km(6-Benzylaminopurine) 0.000154 M, concentration(unknown compound) 0.09 to 0.35 mg/ml